Nicotine (part 2 of 4)
Mus musculus, Comparative Toxicogenomics Database, MeSH D009538

- Ketoconazole inhibits the reaction [Nicotine inhibits the reaction [1-Methyl-4-phenyl-1,2,3,6-tetrahydropyridine results in decreased expression of CYP2D22 protein]] (PMID 19594327)
- Ketoconazole inhibits the reaction [Nicotine results in increased expression of CYP2D22 mRNA] (PMID 19594327)
- Ketoconazole inhibits the reaction [Nicotine results in increased expression of CYP2D22 protein] (PMID 19594327)
- Nicotine inhibits the reaction [1-Methyl-4-phenyl-1,2,3,6-tetrahydropyridine results in decreased expression of CYP2D22 mRNA] (PMID 19594327)
- Nicotine inhibits the reaction [1-Methyl-4-phenyl-1,2,3,6-tetrahydropyridine results in decreased expression of CYP2D22 protein] (PMID 19594327)
- Nicotine inhibits the reaction [Ketoconazole results in decreased expression of CYP2D22 mRNA] (PMID 19594327)
- Nicotine inhibits the reaction [Ketoconazole results in decreased expression of CYP2D22 protein] (PMID 19594327)
- Nicotine inhibits the reaction [1-Methyl-4-phenyl-1,2,3,6-tetrahydropyridine results in increased expression of DDIT3 protein] (PMID 28082123)
- [Nicotine co-treated with 1-Methyl-4-phenyl-1,2,3,6-tetrahydropyridine] results in increased expression of DNAJA1 mRNA (PMID 20230807)
- Nicotine inhibits the reaction [1-Methyl-4-phenyl-1,2,3,6-tetrahydropyridine results in increased expression of DNAJA1 mRNA] (PMID 20230807)
- [Nicotine co-treated with 1-Methyl-4-phenyl-1,2,3,6-tetrahydropyridine] results in increased expression of DNAJB9 mRNA (PMID 20230807)
- Nicotine inhibits the reaction [1-Methyl-4-phenyl-1,2,3,6-tetrahydropyridine results in increased expression of DNAJB9 mRNA] (PMID 20230807)
- [Nicotine co-treated with 1-Methyl-4-phenyl-1,2,3,6-tetrahydropyridine] results in increased expression of DPP4 mRNA (PMID 20230807)
- Nicotine inhibits the reaction [1-Methyl-4-phenyl-1,2,3,6-tetrahydropyridine results in increased expression of DPP4 mRNA] (PMID 20230807)
- Carbon Tetrachloride promotes the reaction [Nicotine results in increased expression of DVL2 mRNA] (PMID 35411647)
- Carbon Tetrachloride promotes the reaction [Nicotine results in increased expression of DVL2 protein] (PMID 35411647)
- Nicotine promotes the reaction [Carbon Tetrachloride results in increased expression of DVL2 mRNA] (PMID 33640489, 35411647)
- Nicotine promotes the reaction [Carbon Tetrachloride results in increased expression of DVL2 protein] (PMID 33640489, 35411647)
- [Nicotine co-treated with 1-Methyl-4-phenyl-1,2,3,6-tetrahydropyridine] results in decreased expression of ECM1 mRNA (PMID 20230807)
- Nicotine promotes the reaction [1-Methyl-4-phenyl-1,2,3,6-tetrahydropyridine results in decreased expression of ECM1 mRNA] (PMID 20230807)
- MIR98 mRNA inhibits the reaction [Nicotine results in increased expression of EDN1 mRNA] (PMID 33082140)
- NGF protein affects the reaction [Nicotine results in increased expression of EDN1 mRNA] (PMID 33082140)
- Rosiglitazone inhibits the reaction [Nicotine results in increased expression of EDN1 mRNA] (PMID 33082140)
- [Nicotine co-treated with 1-Methyl-4-phenyl-1,2,3,6-tetrahydropyridine] results in decreased expression of EFNB3 mRNA (PMID 20230807)
- Nicotine inhibits the reaction [1-Methyl-4-phenyl-1,2,3,6-tetrahydropyridine results in increased expression of EFNB3 mRNA] (PMID 20230807)
- [Nicotine co-treated with 1-Methyl-4-phenyl-1,2,3,6-tetrahydropyridine] results in decreased expression of EGR1 mRNA (PMID 20230807)
- Nicotine inhibits the reaction [1-Methyl-4-phenyl-1,2,3,6-tetrahydropyridine results in decreased expression of EGR1 mRNA] (PMID 20230807)
- [Nicotine co-treated with 1-Methyl-4-phenyl-1,2,3,6-tetrahydropyridine] results in decreased expression of EIF2B4 mRNA (PMID 20230807)
- Nicotine inhibits the reaction [1-Methyl-4-phenyl-1,2,3,6-tetrahydropyridine results in decreased expression of EIF2B4 mRNA] (PMID 20230807)
- Nicotine affects the reaction [1-Methyl-4-phenyl-1,2,3,6-tetrahydropyridine results in decreased expression of EIF4E mRNA] (PMID 20230807)
- [Nicotine co-treated with 1-Methyl-4-phenyl-1,2,3,6-tetrahydropyridine] results in decreased expression of EIF4E mRNA (PMID 20230807)
- [Nicotine co-treated with 1-Methyl-4-phenyl-1,2,3,6-tetrahydropyridine] results in decreased expression of EIF5 mRNA (PMID 20230807)
- Nicotine inhibits the reaction [1-Methyl-4-phenyl-1,2,3,6-tetrahydropyridine results in increased expression of EIF5 mRNA] (PMID 20230807)
- [Nicotine co-treated with 1-Methyl-4-phenyl-1,2,3,6-tetrahydropyridine] results in decreased expression of ENO1 mRNA (PMID 20230807)
- Nicotine inhibits the reaction [1-Methyl-4-phenyl-1,2,3,6-tetrahydropyridine results in decreased expression of ENO1 mRNA] (PMID 20230807)
- Nicotine affects the reaction [1-Methyl-4-phenyl-1,2,3,6-tetrahydropyridine results in increased expression of ERN1 mRNA] (PMID 20230807)
- [Nicotine co-treated with 1-Methyl-4-phenyl-1,2,3,6-tetrahydropyridine] results in increased expression of ERN1 mRNA (PMID 20230807)
- [Nicotine co-treated with 1-Methyl-4-phenyl-1,2,3,6-tetrahydropyridine] results in decreased expression of ERP44 mRNA (PMID 20230807)
- Nicotine inhibits the reaction [1-Methyl-4-phenyl-1,2,3,6-tetrahydropyridine results in increased expression of ERP44 mRNA] (PMID 20230807)
- [Nicotine co-treated with 1-Methyl-4-phenyl-1,2,3,6-tetrahydropyridine] results in decreased expression of ETFA mRNA (PMID 20230807)
- Nicotine inhibits the reaction [1-Methyl-4-phenyl-1,2,3,6-tetrahydropyridine results in decreased expression of ETFA mRNA] (PMID 20230807)
- [Nicotine co-treated with 1-Methyl-4-phenyl-1,2,3,6-tetrahydropyridine] results in decreased expression of EZR mRNA (PMID 20230807)
- Nicotine inhibits the reaction [1-Methyl-4-phenyl-1,2,3,6-tetrahydropyridine results in decreased expression of EZR mRNA] (PMID 20230807)
- [Nicotine co-treated with 1-Methyl-4-phenyl-1,2,3,6-tetrahydropyridine] results in decreased expression of FBXL12 mRNA (PMID 20230807)
- Nicotine inhibits the reaction [1-Methyl-4-phenyl-1,2,3,6-tetrahydropyridine results in decreased expression of FBXL12 mRNA] (PMID 20230807)
- Nicotine promotes the reaction [Quartz results in increased expression of FGF7 protein] (PMID 36868510)
- MIR98 mRNA inhibits the reaction [Nicotine results in increased expression of FN1 mRNA] (PMID 33082140)
- NGF protein affects the reaction [Nicotine results in increased expression of FN1 mRNA] (PMID 33082140)
- Nicotine promotes the reaction [Quartz results in increased expression of FN1 protein] (PMID 36868510)
- Rosiglitazone inhibits the reaction [Nicotine results in increased expression of FN1 mRNA] (PMID 33082140)
- [Nicotine co-treated with 1-Methyl-4-phenyl-1,2,3,6-tetrahydropyridine] results in decreased expression of GAB1 mRNA (PMID 20230807)
- Nicotine inhibits the reaction [1-Methyl-4-phenyl-1,2,3,6-tetrahydropyridine results in increased expression of GAB1 mRNA] (PMID 20230807)
- [Nicotine co-treated with Polylactic Acid-Polyglycolic Acid Copolymer] inhibits the reaction [1-Methyl-4-phenyl-1,2,3,6-tetrahydropyridine results in decreased expression of GAP43 mRNA] (PMID 23933227)
- [Nicotine co-treated with Polylactic Acid-Polyglycolic Acid Copolymer] inhibits the reaction [1-Methyl-4-phenyl-1,2,3,6-tetrahydropyridine results in decreased expression of GAP43 protein] (PMID 23933227)
- Nicotine inhibits the reaction [1-Methyl-4-phenyl-1,2,3,6-tetrahydropyridine results in decreased expression of GAP43 mRNA] (PMID 23933227)
- Nicotine inhibits the reaction [1-Methyl-4-phenyl-1,2,3,6-tetrahydropyridine results in decreased expression of GAP43 protein] (PMID 23933227)
- [Nicotine co-treated with 1-Methyl-4-phenyl-1,2,3,6-tetrahydropyridine] results in decreased expression of GAPDH mRNA (PMID 20230807)
- Nicotine inhibits the reaction [1-Methyl-4-phenyl-1,2,3,6-tetrahydropyridine results in decreased expression of GAPDH mRNA] (PMID 20230807)
- [Nicotine co-treated with 1-Methyl-4-phenyl-1,2,3,6-tetrahydropyridine] results in increased expression of GATA6 mRNA (PMID 20230807)
- Nicotine inhibits the reaction [1-Methyl-4-phenyl-1,2,3,6-tetrahydropyridine results in increased expression of GATA6 mRNA] (PMID 20230807)
- [Nicotine co-treated with 1-Methyl-4-phenyl-1,2,3,6-tetrahydropyridine] results in decreased expression of GCLC mRNA (PMID 20230807)
- Nicotine inhibits the reaction [1-Methyl-4-phenyl-1,2,3,6-tetrahydropyridine results in decreased expression of GCLC mRNA] (PMID 20230807)
- [Nicotine co-treated with 1-Methyl-4-phenyl-1,2,3,6-tetrahydropyridine] results in increased expression of GHITM mRNA (PMID 20230807)
- Nicotine inhibits the reaction [1-Methyl-4-phenyl-1,2,3,6-tetrahydropyridine results in decreased expression of GHITM mRNA] (PMID 20230807)
- [Nicotine co-treated with 1-Methyl-4-phenyl-1,2,3,6-tetrahydropyridine] results in increased expression of GMFB mRNA (PMID 20230807)
- Nicotine inhibits the reaction [1-Methyl-4-phenyl-1,2,3,6-tetrahydropyridine results in increased expression of GMFB mRNA] (PMID 20230807)
- [Nicotine co-treated with 1-Methyl-4-phenyl-1,2,3,6-tetrahydropyridine] results in decreased expression of GNAI2 mRNA (PMID 20230807)
- Nicotine inhibits the reaction [1-Methyl-4-phenyl-1,2,3,6-tetrahydropyridine results in decreased expression of GNAI2 mRNA] (PMID 20230807)
- [Nicotine co-treated with 1-Methyl-4-phenyl-1,2,3,6-tetrahydropyridine] results in increased expression of GOLT1B mRNA (PMID 20230807)
- Nicotine inhibits the reaction [1-Methyl-4-phenyl-1,2,3,6-tetrahydropyridine results in increased expression of GOLT1B mRNA] (PMID 20230807)
- [Nicotine co-treated with 1-Methyl-4-phenyl-1,2,3,6-tetrahydropyridine] results in increased expression of GPRC5C mRNA (PMID 20230807)
- Nicotine inhibits the reaction [1-Methyl-4-phenyl-1,2,3,6-tetrahydropyridine results in increased expression of GPRC5C mRNA] (PMID 20230807)
- Nicotine inhibits the reaction [Carbon Tetrachloride results in increased expression of GPT protein] (PMID 35411647)
- [Nicotine co-treated with 1-Methyl-4-phenyl-1,2,3,6-tetrahydropyridine] results in increased expression of GPX3 mRNA (PMID 20230807)
- Nicotine inhibits the reaction [1-Methyl-4-phenyl-1,2,3,6-tetrahydropyridine results in increased expression of GPX3 mRNA] (PMID 20230807)
- [Nicotine co-treated with 1-Methyl-4-phenyl-1,2,3,6-tetrahydropyridine] results in decreased expression of GRID2 mRNA (PMID 20230807)
- [Nicotine co-treated with 1-Methyl-4-phenyl-1,2,3,6-tetrahydropyridine] results in increased expression of GRID2 mRNA (PMID 20230807)
- Nicotine inhibits the reaction [1-Methyl-4-phenyl-1,2,3,6-tetrahydropyridine results in increased expression of GRID2 mRNA] (PMID 20230807)
- Nicotine results in increased expression of and results in decreased phosphorylation of GSK3A protein (PMID 31945395)
- Carbon Tetrachloride inhibits the reaction [Nicotine results in decreased expression of GSK3B mRNA] (PMID 35411647)
- Carbon Tetrachloride inhibits the reaction [Nicotine results in decreased expression of GSK3B protein] (PMID 35411647)
- Nicotine inhibits the reaction [Carbon Tetrachloride results in decreased expression of GSK3B mRNA] (PMID 35411647)
- Nicotine inhibits the reaction [Carbon Tetrachloride results in decreased expression of GSK3B protein] (PMID 35411647)
- Nicotine promotes the reaction [Carbon Tetrachloride results in decreased expression of GSK3B mRNA] (PMID 33640489)
- Nicotine promotes the reaction [Carbon Tetrachloride results in decreased expression of GSK3B protein] (PMID 33640489)
- Nicotine results in increased expression of and results in decreased phosphorylation of GSK3B protein (PMID 31945395)
- [Nicotine co-treated with 1-Methyl-4-phenyl-1,2,3,6-tetrahydropyridine] results in increased expression of GSTA4 mRNA (PMID 20230807)
- Nicotine inhibits the reaction [1-Methyl-4-phenyl-1,2,3,6-tetrahydropyridine results in increased expression of GSTA4 mRNA] (PMID 20230807)
- Nicotine inhibits the reaction [1-Methyl-4-phenyl-1,2,3,6-tetrahydropyridine results in increased expression of GSTA4 protein] (PMID 23933227)
- [Nicotine co-treated with 1-Methyl-4-phenyl-1,2,3,6-tetrahydropyridine] results in increased expression of GSTM6 mRNA (PMID 20230807)
- Nicotine inhibits the reaction [1-Methyl-4-phenyl-1,2,3,6-tetrahydropyridine results in increased expression of GSTM6 mRNA] (PMID 20230807)
- [Nicotine co-treated with 1-Methyl-4-phenyl-1,2,3,6-tetrahydropyridine] results in decreased expression of HBA-A1 mRNA (PMID 20230807)
- Nicotine inhibits the reaction [1-Methyl-4-phenyl-1,2,3,6-tetrahydropyridine results in decreased expression of HBA-A1 mRNA] (PMID 20230807)
- Vecuronium Bromide inhibits the reaction [Nicotine results in increased expression of HDAC4 mRNA] (PMID 31846720)
- Vecuronium Bromide inhibits the reaction [Nicotine results in increased expression of HDAC4 protein] (PMID 31846720)
- [Nicotine co-treated with 1-Methyl-4-phenyl-1,2,3,6-tetrahydropyridine] results in increased expression of HELLS mRNA (PMID 20230807)
- Nicotine promotes the reaction [1-Methyl-4-phenyl-1,2,3,6-tetrahydropyridine results in increased expression of HELLS mRNA] (PMID 20230807)
- Resveratrol inhibits the reaction [Nicotine results in decreased expression of HIF1A mRNA] (PMID 22687363)
- Mecamylamine inhibits the reaction [Nicotine results in increased expression of HINT1 protein] (PMID 20514075)
- [Nicotine co-treated with 1-Methyl-4-phenyl-1,2,3,6-tetrahydropyridine] results in increased expression of HINT1 mRNA (PMID 20230807)
- Nicotine inhibits the reaction [1-Methyl-4-phenyl-1,2,3,6-tetrahydropyridine results in increased expression of HINT1 mRNA] (PMID 20230807)
- [Nicotine co-treated with 1-Methyl-4-phenyl-1,2,3,6-tetrahydropyridine] results in decreased expression of HIPK1 mRNA (PMID 20230807)
- Nicotine inhibits the reaction [1-Methyl-4-phenyl-1,2,3,6-tetrahydropyridine results in increased expression of HIPK1 mRNA] (PMID 20230807)
- HMOX1 protein promotes the reaction [[Lipopolysaccharides co-treated with Nicotine] results in increased expression of ZFP36 mRNA] (PMID 24095726)
- HMOX1 protein promotes the reaction [Nicotine inhibits the reaction [Lipopolysaccharides results in increased expression of TNF mRNA]] (PMID 24095726)
- HMOX1 protein promotes the reaction [Nicotine inhibits the reaction [Lipopolysaccharides results in increased expression of ZFP36 mRNA]] (PMID 24095726)
- HMOX1 protein promotes the reaction [Nicotine results in increased expression of ZFP36 mRNA] (PMID 24095726)
- HMOX1 protein promotes the reaction [Nicotine results in increased phosphorylation of STAT3 protein] (PMID 24095726)
- HMOX1 protein results in increased susceptibility to Nicotine (PMID 24095726)
- [Lipopolysaccharides co-treated with Nicotine] results in increased expression of HMOX1 mRNA (PMID 24095726)
- [Lipopolysaccharides co-treated with Nicotine] results in increased expression of HMOX1 protein (PMID 24095726)
- [Nicotine co-treated with Polylactic Acid-Polyglycolic Acid Copolymer] inhibits the reaction [1-Methyl-4-phenyl-1,2,3,6-tetrahydropyridine results in increased expression of HMOX1 protein] (PMID 23933227)
- Nicotine inhibits the reaction [1-Methyl-4-phenyl-1,2,3,6-tetrahydropyridine results in increased expression of HMOX1 protein] (PMID 23933227)
- STAT3 protein promotes the reaction [[Lipopolysaccharides co-treated with Nicotine] results in increased expression of HMOX1 mRNA] (PMID 24095726)
- [Nicotine co-treated with 1-Methyl-4-phenyl-1,2,3,6-tetrahydropyridine] results in decreased expression of HNRNPC mRNA (PMID 20230807)
- Nicotine inhibits the reaction [1-Methyl-4-phenyl-1,2,3,6-tetrahydropyridine results in decreased expression of HNRNPC mRNA] (PMID 20230807)
- [Nicotine co-treated with 1-Methyl-4-phenyl-1,2,3,6-tetrahydropyridine] results in decreased expression of HRAS mRNA (PMID 20230807)
- Nicotine inhibits the reaction [1-Methyl-4-phenyl-1,2,3,6-tetrahydropyridine results in decreased expression of HRAS mRNA] (PMID 20230807)
- [Nicotine co-treated with 1-Methyl-4-phenyl-1,2,3,6-tetrahydropyridine] results in increased expression of HSP90AA1 mRNA (PMID 20230807)
- Nicotine inhibits the reaction [1-Methyl-4-phenyl-1,2,3,6-tetrahydropyridine results in increased expression of HSP90AA1 mRNA] (PMID 20230807)
- Nicotine inhibits the reaction [1-Methyl-4-phenyl-1,2,3,6-tetrahydropyridine results in increased expression of HSPA5 protein] (PMID 28082123)
- Nicotine inhibits the reaction [1-Methyl-4-phenyl-1,2,3,6-tetrahydropyridine results in increased expression of HSPE1 mRNA] (PMID 20230807)
- Nicotine inhibits the reaction [IFNG protein results in increased expression of TNF mRNA] (PMID 24095726)
- Acetylcysteine inhibits the reaction [Nicotine results in decreased expression of IL10 mRNA] (PMID 21237301)
- [Eugenol co-treated with Acetylcysteine] inhibits the reaction [Nicotine results in decreased secretion of IL10 protein] (PMID 21237301)
- Eugenol inhibits the reaction [Nicotine results in decreased expression of IL10 mRNA] (PMID 21237301)
- Nicotine inhibits the reaction [Dextran Sulfate results in decreased expression of IL10 protein] (PMID 31926917)
- Acetylcysteine inhibits the reaction [Nicotine results in increased secretion of [IL12A protein co-treated with IL12B protein]] (PMID 21237301)
- Eugenol inhibits the reaction [Nicotine results in increased secretion of [IL12A protein co-treated with IL12B protein]] (PMID 21237301)
- Nicotine results in increased secretion of [IL12A protein co-treated with IL12B protein] (PMID 21237301)
- Acetylcysteine inhibits the reaction [Nicotine results in increased expression of IL12B mRNA] (PMID 21237301)
- Eugenol inhibits the reaction [Nicotine results in increased expression of IL12B mRNA] (PMID 21237301)
- Nicotine inhibits the reaction [Dextran Sulfate results in increased expression of IL1B protein] (PMID 31926917)
- Nicotine inhibits the reaction [Lipopolysaccharides results in increased expression of IL1B mRNA] (PMID 24095726)
- [Nicotine co-treated with Quartz] results in increased expression of IL33 protein (PMID 36868510)
- [Nicotine co-treated with 1-Methyl-4-phenyl-1,2,3,6-tetrahydropyridine] results in decreased expression of IL4RA mRNA (PMID 20230807)
- Nicotine inhibits the reaction [1-Methyl-4-phenyl-1,2,3,6-tetrahydropyridine results in increased expression of IL4RA mRNA] (PMID 20230807)
- Nicotine inhibits the reaction [Dextran Sulfate results in increased expression of IL6 protein] (PMID 31926917)
- Nicotine inhibits the reaction [Lipopolysaccharides results in increased expression of IL6 mRNA] (PMID 22093924)
- ZFP36 mutant form inhibits the reaction [Nicotine results in decreased expression of IL6 mRNA] (PMID 22093924)
- [Nicotine co-treated with 1-Methyl-4-phenyl-1,2,3,6-tetrahydropyridine] results in increased expression of IRAK1 mRNA (PMID 20230807)
- Nicotine inhibits the reaction [1-Methyl-4-phenyl-1,2,3,6-tetrahydropyridine results in increased expression of IRAK1 mRNA] (PMID 20230807)
- [Nicotine co-treated with 1-Methyl-4-phenyl-1,2,3,6-tetrahydropyridine] results in increased expression of IRX3 mRNA (PMID 20230807)
- Nicotine inhibits the reaction [1-Methyl-4-phenyl-1,2,3,6-tetrahydropyridine results in decreased expression of IRX3 mRNA] (PMID 20230807)
- [Nicotine co-treated with 1-Methyl-4-phenyl-1,2,3,6-tetrahydropyridine] results in decreased expression of ITM2B mRNA (PMID 20230807)
- Nicotine promotes the reaction [1-Methyl-4-phenyl-1,2,3,6-tetrahydropyridine results in decreased expression of ITM2B mRNA] (PMID 20230807)
- [Nicotine co-treated with 1-Methyl-4-phenyl-1,2,3,6-tetrahydropyridine] results in decreased expression of JMJD6 mRNA (PMID 20230807)
- Nicotine inhibits the reaction [1-Methyl-4-phenyl-1,2,3,6-tetrahydropyridine results in increased expression of JMJD6 mRNA] (PMID 20230807)
- Nicotine affects the reaction [1-Methyl-4-phenyl-1,2,3,6-tetrahydropyridine results in decreased expression of KAT6B mRNA] (PMID 20230807)
- [Nicotine co-treated with 1-Methyl-4-phenyl-1,2,3,6-tetrahydropyridine] results in decreased expression of KAT6B mRNA (PMID 20230807)
- Nicotine affects the reaction [1-Methyl-4-phenyl-1,2,3,6-tetrahydropyridine results in decreased expression of KIF3B mRNA] (PMID 20230807)
- [Nicotine co-treated with 1-Methyl-4-phenyl-1,2,3,6-tetrahydropyridine] results in decreased expression of KIF3B mRNA (PMID 20230807)
- [Nicotine co-treated with 1-Methyl-4-phenyl-1,2,3,6-tetrahydropyridine] results in increased expression of KLF4 mRNA (PMID 20230807)
- Nicotine inhibits the reaction [1-Methyl-4-phenyl-1,2,3,6-tetrahydropyridine results in increased expression of KLF4 mRNA] (PMID 20230807)
- [Nicotine co-treated with 1-Methyl-4-phenyl-1,2,3,6-tetrahydropyridine] results in increased expression of LPAR4 mRNA (PMID 20230807)
- Nicotine inhibits the reaction [1-Methyl-4-phenyl-1,2,3,6-tetrahydropyridine results in decreased expression of LPAR4 mRNA] (PMID 20230807)
- [Nicotine co-treated with 1-Methyl-4-phenyl-1,2,3,6-tetrahydropyridine] results in decreased expression of MAOA mRNA (PMID 20230807)
- Nicotine inhibits the reaction [1-Methyl-4-phenyl-1,2,3,6-tetrahydropyridine results in increased expression of MAOA mRNA] (PMID 20230807)
- [Nicotine co-treated with 1-Methyl-4-phenyl-1,2,3,6-tetrahydropyridine] results in decreased expression of MAP2K7 mRNA (PMID 20230807)
- Nicotine inhibits the reaction [1-Methyl-4-phenyl-1,2,3,6-tetrahydropyridine results in increased expression of MAP2K7 mRNA] (PMID 20230807)
- [Nicotine co-treated with 1-Methyl-4-phenyl-1,2,3,6-tetrahydropyridine] results in decreased expression of MAPK1 mRNA (PMID 20230807)
- Nicotine inhibits the reaction [1-Methyl-4-phenyl-1,2,3,6-tetrahydropyridine results in increased expression of MAPK1 mRNA] (PMID 20230807)
- [Nicotine co-treated with 1-Methyl-4-phenyl-1,2,3,6-tetrahydropyridine] results in decreased expression of ME1 mRNA (PMID 20230807)
- Nicotine inhibits the reaction [1-Methyl-4-phenyl-1,2,3,6-tetrahydropyridine results in decreased expression of ME1 mRNA] (PMID 20230807)
- MIR98 mRNA affects the reaction [Nicotine results in increased expression of NGF protein] (PMID 33082140)
- Rosiglitazone inhibits the reaction [Nicotine results in decreased expression of MIR98 mRNA] (PMID 33082140)
- [Nicotine co-treated with Quartz] results in increased expression of MKI67 protein (PMID 36868510)
- [Nicotine co-treated with 1-Methyl-4-phenyl-1,2,3,6-tetrahydropyridine] results in decreased expression of MMP7 mRNA (PMID 20230807)
- Nicotine inhibits the reaction [1-Methyl-4-phenyl-1,2,3,6-tetrahydropyridine results in increased expression of MMP7 mRNA] (PMID 20230807)
- [Nicotine co-treated with 1-Methyl-4-phenyl-1,2,3,6-tetrahydropyridine] results in decreased expression of MRPL10 mRNA (PMID 20230807)
- Nicotine inhibits the reaction [1-Methyl-4-phenyl-1,2,3,6-tetrahydropyridine results in decreased expression of MRPL10 mRNA] (PMID 20230807)
- [Nicotine co-treated with 1-Methyl-4-phenyl-1,2,3,6-tetrahydropyridine] results in increased expression of MRPL20 mRNA (PMID 20230807)
- Nicotine inhibits the reaction [1-Methyl-4-phenyl-1,2,3,6-tetrahydropyridine results in decreased expression of MRPL20 mRNA] (PMID 20230807)
- [Nicotine co-treated with 1-Methyl-4-phenyl-1,2,3,6-tetrahydropyridine] results in increased expression of MRPL9 mRNA (PMID 20230807)
- Nicotine inhibits the reaction [1-Methyl-4-phenyl-1,2,3,6-tetrahydropyridine results in increased expression of MRPL9 mRNA] (PMID 20230807)
- [Nicotine co-treated with 1-Methyl-4-phenyl-1,2,3,6-tetrahydropyridine] results in increased expression of MT2 mRNA (PMID 20230807)
- Nicotine inhibits the reaction [1-Methyl-4-phenyl-1,2,3,6-tetrahydropyridine results in increased expression of MT2 mRNA] (PMID 20230807)
- [Nicotine co-treated with Polylactic Acid-Polyglycolic Acid Copolymer] inhibits the reaction [1-Methyl-4-phenyl-1,2,3,6-tetrahydropyridine results in increased expression of MT3 protein] (PMID 23933227)
- Nicotine inhibits the reaction [1-Methyl-4-phenyl-1,2,3,6-tetrahydropyridine results in increased expression of MT3 protein] (PMID 23933227)
- [Nicotine co-treated with 1-Methyl-4-phenyl-1,2,3,6-tetrahydropyridine] results in decreased expression of MTCH1 mRNA (PMID 20230807)
- Nicotine inhibits the reaction [1-Methyl-4-phenyl-1,2,3,6-tetrahydropyridine results in increased expression of MTCH1 mRNA] (PMID 20230807)
- [Nicotine co-treated with 1-Methyl-4-phenyl-1,2,3,6-tetrahydropyridine] results in increased expression of MTF2 mRNA (PMID 20230807)
- Nicotine inhibits the reaction [1-Methyl-4-phenyl-1,2,3,6-tetrahydropyridine results in increased expression of MTF2 mRNA] (PMID 20230807)
- Nicotine promotes the reaction [Dextran Sulfate results in decreased phosphorylation of MTOR protein] (PMID 31926917)
- Nicotine results in decreased activity of and results in decreased expression of MYC protein (PMID 17135361)
- [Nicotine co-treated with Polylactic Acid-Polyglycolic Acid Copolymer] inhibits the reaction [1-Methyl-4-phenyl-1,2,3,6-tetrahydropyridine results in decreased expression of NCAM1 mRNA] (PMID 23933227)
- Nicotine inhibits the reaction [1-Methyl-4-phenyl-1,2,3,6-tetrahydropyridine results in decreased expression of NCAM1 mRNA] (PMID 23933227)
- [Nicotine co-treated with 1-Methyl-4-phenyl-1,2,3,6-tetrahydropyridine] results in increased expression of NDUFB5 mRNA (PMID 20230807)
- Nicotine inhibits the reaction [1-Methyl-4-phenyl-1,2,3,6-tetrahydropyridine results in decreased expression of NDUFB5 mRNA] (PMID 20230807)
- [Nicotine co-treated with 1-Methyl-4-phenyl-1,2,3,6-tetrahydropyridine] results in decreased expression of NGB mRNA (PMID 20230807)
- Nicotine inhibits the reaction [1-Methyl-4-phenyl-1,2,3,6-tetrahydropyridine results in decreased expression of NGB mRNA] (PMID 20230807)
- Rosiglitazone inhibits the reaction [Nicotine results in increased expression of NGF mRNA] (PMID 33082140)
- Acetylcysteine inhibits the reaction [Nicotine results in increased expression of NOS2 mRNA] (PMID 21237301)
- Eugenol inhibits the reaction [Nicotine results in increased expression of NOS2 mRNA] (PMID 21237301)
- [Nicotine co-treated with Polylactic Acid-Polyglycolic Acid Copolymer] inhibits the reaction [1-Methyl-4-phenyl-1,2,3,6-tetrahydropyridine results in increased expression of NOS2 protein] (PMID 23933227)
- Nicotine inhibits the reaction [1-Methyl-4-phenyl-1,2,3,6-tetrahydropyridine results in increased expression of NOS2 protein] (PMID 23933227)
- [Nicotine results in decreased expression of NOS2 protein] which results in decreased abundance of Nitric Oxide (PMID 17135361)
- [Nicotine co-treated with 1-Methyl-4-phenyl-1,2,3,6-tetrahydropyridine] results in decreased expression of NPL mRNA (PMID 20230807)
- Nicotine inhibits the reaction [1-Methyl-4-phenyl-1,2,3,6-tetrahydropyridine results in decreased expression of NPL mRNA] (PMID 20230807)
- [Nicotine co-treated with 1-Methyl-4-phenyl-1,2,3,6-tetrahydropyridine] results in decreased expression of NSF mRNA (PMID 20230807)
- Nicotine inhibits the reaction [1-Methyl-4-phenyl-1,2,3,6-tetrahydropyridine results in increased expression of NSF mRNA] (PMID 20230807)
- [Nicotine co-treated with Quartz] results in increased phosphorylation of NTRK2 protein (PMID 36868510)
- staurosporine aglycone inhibits the reaction [[Nicotine co-treated with Quartz] results in increased expression of NTRK2 protein] (PMID 36868510)
- [Nicotine co-treated with 1-Methyl-4-phenyl-1,2,3,6-tetrahydropyridine] results in increased expression of NUPR1 mRNA (PMID 20230807)
- Nicotine inhibits the reaction [1-Methyl-4-phenyl-1,2,3,6-tetrahydropyridine results in increased expression of NUPR1 mRNA] (PMID 20230807)
- [naltrindole binds to and results in decreased activity of OPRD1 protein] which results in increased susceptibility to Nicotine (PMID 15778877)
- OPRL1 protein affects the susceptibility to Nicotine (PMID 19371589)
- [beta-funaltrexamine binds to and results in decreased activity of OPRM1 protein] which results in decreased susceptibility to Nicotine (PMID 15778877)
- [Nicotine co-treated with 1-Methyl-4-phenyl-1,2,3,6-tetrahydropyridine] results in increased expression of P3H3 mRNA (PMID 20230807)
- Nicotine inhibits the reaction [1-Methyl-4-phenyl-1,2,3,6-tetrahydropyridine results in increased expression of P3H3 mRNA] (PMID 20230807)
- [Nicotine co-treated with 1-Methyl-4-phenyl-1,2,3,6-tetrahydropyridine] results in increased expression of PAK2 mRNA (PMID 20230807)
- Nicotine inhibits the reaction [1-Methyl-4-phenyl-1,2,3,6-tetrahydropyridine results in increased expression of PAK2 mRNA] (PMID 20230807)
- [Nicotine co-treated with 1-Methyl-4-phenyl-1,2,3,6-tetrahydropyridine] results in increased expression of PARK7 mRNA (PMID 20230807)
- Nicotine inhibits the reaction [1-Methyl-4-phenyl-1,2,3,6-tetrahydropyridine results in increased expression of PARK7 mRNA] (PMID 20230807)
- royal jelly inhibits the reaction [Nicotine results in decreased expression of PCNA protein] (PMID 30896085)
- [Nicotine co-treated with 1-Methyl-4-phenyl-1,2,3,6-tetrahydropyridine] results in increased expression of PDIA6 mRNA (PMID 20230807)
- Nicotine inhibits the reaction [1-Methyl-4-phenyl-1,2,3,6-tetrahydropyridine results in decreased expression of PDIA6 mRNA] (PMID 20230807)
- PENK protein affects the susceptibility to Nicotine (PMID 15689546)
- [Nicotine co-treated with 1-Methyl-4-phenyl-1,2,3,6-tetrahydropyridine] results in increased expression of PFDN1 mRNA (PMID 20230807)
- Nicotine inhibits the reaction [1-Methyl-4-phenyl-1,2,3,6-tetrahydropyridine results in increased expression of PFDN1 mRNA] (PMID 20230807)
